ent-kaurene monooxygenase (Ent-kaurene oxidase, chloroplastic, KO, UniProt Q93ZB2)

Organism: Arabidopsis thaliana
EC: 1.14.14.86

Reactions catalysed
ent-16-Kaurene + 3 Reduced flavoprotein + 3 Oxygen => ent-kaurenoate + 3 Oxidized flavoprotein + 4 Water

Function
Catalyzes three successive oxidations of the 4-methyl group of ent-kaurene giving kaurenoic acid, a key step in gibberellins (GAs) biosynthesis. GAs, which are involved many processes, including stem elongation, play a central role in plant development.